Pathway figure: Diagnostic pathway of glutaric aciduria type 1 (GA1)
Paper: Delayed Diagnosis of Glutaric Aciduria Type 1: A Case Report. Alexander Muacevic, et al. Cureus. 2025 Jun 19;17(6). PMC12276051, F2
Candidate Homo sapiens genes, from OCR of the figure and alias matching: GC, GCDH, AN

Caption: Clinical suspicion of GA1* refers to clinical suspicion, regardless of screening status.2 variants of unknown phase* refers to two variants found, but undetermined if they are in cis (in the same reference gene or DNA strand) or trans (in different DNA strands).GA1 Testing Negative**: GA1 testing is usually negative for one of two reasons - because the condition is not present or because the condition is present in a low excretor.MS/MS: tandem mass spectrometry. C5DC: glutarylcarnitine. C16: palmitic acid. GC/MS: gas spectrometry/mass spectrometry. GCDH: glutaryl-CoA dehydrogenase.Image credits: Authors
